Somatostatin receptor agonist
KEGG drug group DG01588

## Class
Hormonal agent

## Members
D07431  Somatostatin (INN)
Octreotide
D00442  Octreotide (USAN/INN)
D02250  Octreotide acetate (JAN)  <JP>
D05230  Octreotide pamoate (USAN)
D06495  Octreotide acetate (USP)  <US>
D11204  Octreotide hydrochloride (USAN)
D04666  Lanreotide acetate (JAN/USAN)  <JP/US>
Vapreotide
D06281  Vapreotide (USAN/INN)
D09988  Vapreotide acetate (USAN)
Pasireotide
D10147  Pasireotide (USAN)
D10497  Pasireotide diaspartate  <US>
D10566  Pasireotide pamoate (JAN)  <JP/US>
D06030  Technetium Tc 99m depreotide (USP)
Paltusotine
D12477  Paltusotine (USAN/INN)
D12478  Paltusotine hydrochloride (JAN/USAN)
D01859  Pentetreotide (JAN/INN)
D03687  Depreotide (USAN/INN)

## Comment
ATC code: H01CB
